# PiggyBac transposable element derived family
Organism: Homo sapiens
Source: HGNC, mainclass

Members (5):
PGBD1, PGBD2, PGBD3, PGBD4, PGBD5